Reaction: H2O + 1D-myo-Inositol 1,3,4,5-tetrakisphosphate <-> Phosphate + D-myo-Inositol 1,4,5-trisphosphate (SABIO-RK)